Cancer dormancy and awakening within the invasion–metastasis cascade
Intrinsic and extrinsic regulators of cancer dormancy and awakening. Jingwei Zhang, et al. J Natl Cancer Cent. 2026 Jun;6(3). PMC13250524, F1

Cancer dormancy and awakening within the invasion–metastasis cascade. During tumor progression, primary cancer cells undergo EMT to gain motility and invasive capacity, thereby enabling dissemination to distant organs. After seeding in the distant organs, DTCs frequently enter a dormant state. Dormancy can be induced or sustained by both cell-intrinsic and cell-extrinsic cues. Intrinsic regulators include low ERK/p38 activity, a highly mesenchymal phenotypic state, and suppression of canonical Wnt signaling. These programs can be triggered or reinforced by microenvironment-produced cytokines, such as the TGF-β2 produced by mesenchymal stem cells or alveolar macrophages, and the BMP7 secreted by bone marrow stromal cells. Dormant cells evade immune surveillance by downregulating MHC class I or upregulating PD-L1 expression. Awakening occurs when dormant cancer cells encounter heterotypic awakening signals, such as the NE and MMP9 released by NETs, various EGFR ligands from M2-like macrophages, and sFRP1 derived from aged fibroblasts. Upon awakening, cancer cells increase ERK/p38 activity, undergo partial MET to achieve a quasi-mesenchymal state, and reactivate canonical Wnt signaling. BMP7, bone morphogenetic protein 7; DKK1, dickkopf-related protein 1; DTCs, disseminated tumor cells; EGFR, epidermal growth factor receptor; EMT, epithelial–mesenchymal transition; ERK (ERK1/2), extracellular signal-regulated kinase; MET, mesenchymal–epithelial transition; MHC (Class I), major histocompatibility complex; MMP9, matrix metalloproteinase 9; NE, neutrophil elastase; NETs, neutrophil extracellular traps; p38, p38 mitogen-activated protein kinase; PD-L1, programmed death-ligand 1; sFRP1, secreted frizzled-related protein 1; TGF-β2, transforming growth factor beta 2; Wnt,wingless/integrated signaling pathway

Candidate Homo sapiens genes, from OCR of the figure and alias matching: BMP7, DKK1, EGFR, MMP9, SFRP1
